RHEA:74475: (-)-cyclopenine synthase

Enzyme classification: EC 1.14.11.81, (-)-cyclopenine synthase
Equation: (Z)-4'-methoxydehydrocyclopeptine + 2-oxoglutarate + O2 = (-)-4'-methoxycyclopenine + succinate + CO2
Left side:
- (Z)-4'-methoxydehydrocyclopeptine: CHEBI:193538; formula C18H16N2O3, charge 0; SMILES COc1ccc(/C=C2/C(=O)Nc3ccccc3C(=O)N2C)cc1
- 2-oxoglutarate [2-oxoglutarate(2−)]: CHEBI:16810; formula C5H4O5, charge -2; SMILES O=C([O-])CCC(=O)C(=O)[O-]
- O2 [dioxygen]: CHEBI:15379; formula O2, charge 0; SMILES O=O
Right side:
- (-)-4'-methoxycyclopenine [(−)-4'-methoxycyclopenine]: CHEBI:193535; formula C18H16N2O4, charge 0; SMILES COc1ccc([C@H]2O[C@]23C(=O)Nc2ccccc2C(=O)N3C)cc1
- succinate [succinate(2−)]: CHEBI:30031; formula C4H4O4, charge -2; SMILES O=C([O-])CCC(=O)[O-]
- CO2 [carbon dioxide]: CHEBI:16526; formula CO2, charge 0; SMILES O=C=O
Reaction SMILES (left to right): COC1=CC=C(/C=C2/C(=O)NC3=C(C=CC=C3)C(=O)N2C)C=C1.O=C([O-])CCC(=O)C(=O)[O-].O=O>>COC1=CC=C([C@H]2O[C@]23C(=O)NC2=CC=CC=C2C(=O)N3C)C=C1.O=C([O-])CCC(=O)[O-].O=C=O
Status: approved, chemically balanced.
Cross-references: MetaCyc RXN-16981

Enzymes curated in Swiss-Prot (2 proteins, 2 organisms):
- Aspergillus nidulans (strain FGSC A4 / ATCC 38163 / CBS 112.46 / NRRL 194 / M139) (Emericella nidulans): asqJ, Iron/alpha-ketoglutarate-dependent dioxygenase asqJ (Q5AR53; physiological direction left-to-right; experimental; PMID:25251934, PMID:26553478)
- Penicillium thymicola: penM, Iron/alpha-ketoglutarate-dependent dioxygenase penM (A0A1B2CTC6; physiological direction left-to-right; by similarity)

Literature: PMID:35721870, PMID:25251934, PMID:27442345, PMID:32131594, PMID:26553478, PMID:28726913, PMID:29876666, PMID:29563492, PMID:29314482
